Riboflavin biosynthesis in Acinetobacter baumannii (strain AYE)

Class: Cofactor biosynthesis

Sub-pathway: 5-amino-6-(D-ribitylamino)uracil from GTP
Step 1 of 4: GTP cyclohydrolase-2, gene ribA (ABAYE0379), UniProt B0V709, EC 3.5.4.25
  GTP + 4 H2O = 2,5-diamino-6-hydroxy-4-(5-phosphoribosylamino)-pyrimidine + formate + 2 phosphate + 3 H(+) [RHEA:23704]
  Cofactors: Zn(2+)
  Evidence for the pathway: by sequence model

Sub-pathway: riboflavin from 2-hydroxy-3-oxobutyl phosphate and 5-amino-6-(D-ribitylamino)uracil
Step 1 of 2: 6,7-dimethyl-8-ribityllumazine synthase, gene ribH (ABAYE0095), UniProt B0V9X5, EC 2.5.1.78
  (2S)-2-hydroxy-3-oxobutyl phosphate + 5-amino-6-(D-ribitylamino)uracil = 6,7-dimethyl-8-(1-D-ribityl)lumazine + phosphate + 2 H2O + H(+) [RHEA:26152]
  Evidence for the pathway: by sequence model
